Organism: Homo sapiens
EC: 3.1.3.-, 3.1.3.95
Specific function: Lipid phosphatase that acts on phosphatidylinositol 3-phosphate and phosphatidylinositol (3,5)-bisphosphate.

## Reactions
reaction R00118 (experimental data)
reaction R00872 (experimental data)
reaction R02706 (experimental data)

## Pathways
Fructose and mannose metabolism (map00051)

## Associated metabolites
NADP; Water; Phosphate; NAD; Beta-D-Fructose 2-phosphate; D-Fructose; N-Acetylmannosamine; N-Acetyl-D-mannosamine 6-phosphate

## Gene Ontology
Biological process: phosphatidylinositol biosynthetic process; peptidyl-tyrosine dephosphorylation; small molecule metabolic process
Cellular component: cytosol; plasma membrane
Molecular function: phosphatidylinositol-3-phosphatase activity; protein tyrosine phosphatase activity

Protein: Myotubularin-related protein 1 (gene MTMR1, UniProt Q13613, HMDBP11836)